Caption: We have previously demonstrated that butyrate induces colonocyte apoptosis via a non-mitochondrial, Fas-mediated, extrinsic pathway which is antagonized by activated Ras []. DHA and butyrate work coordinately in the colon to initiate a distinct intrinsic proapoptotic cycle involving the activation of store-operated channels (SOC), leading to rapid entry of Ca2+ through the plasma membrane and mitochondrial Ca2+ loading. This directly or indirectly increases mitochondrial phospholipid hydroperoxides (PLOOH) and triggers the opening of the permeability transition pore (PTP) and release of pro-apoptotic molecules like cytochrome C. These effects culminate in the induction of apoptosis.
Paper: Mechanisms by which docosahexaenoic acid and related fatty acids reduce colon cancer risk and inflammatory disorders of the intestine. Robert S. Chapkin, et al. Chem Phys Lipids. ;153(1):14-23. PMC2430411, Figure 2
Pathway figure: Mechanisms by which docosahexaenoic acid and related fatty acids reduce colon cancer risk and inflammatory disorders of the intestine
